Caption: Changes in expression of ABA‐responsive genes in maturing Arabidopsis seeds after SCL15 mutation. Maternal ABA is derived from NCED2 and NCED3, and embryonic ABA is derived from other NCEDs. The 8ʹ‐hydroxylation by CYP707A enzymes belong to the predominant pathway for ABA catabolism; they catalyse the hydroxylation of ABA to form phaseic acid. PYL, PP2C and SnRK2 form a major ABA signalling complex. The suppression of A‐ and/or D‐clade PP2Cs establishes the dormant state of seeds. Dormancy repressor SLF1 positively regulates A/D‐clade PP2Cs and is epistatic to the regulator of dormancy DOG1. SnRK2 Subclasses I and II are released from A‐and/or D‐clade PP2C‐dependent regulation and activated to regulate seed dormancy by regulation of downstream factors (e.g., ABA sensitivity promoter MYB96). More details are in the text of this article. Outline of ABA biosynthesis and signalling pathways is derived from Chen, Li, et al. (2020). ABI5, ABA INSENSITIVE 5; CWRP, cell‐wall remodelling proteins; CYP, CYTOCHROME P450; DOG1, DELAY OF GERMINATION1; EAR1, ENHANCER OF ABA CO‐RECEPTOR1; ERF, ETHYLENE RESPONSE FACTOR. LEC1, LEAFY COTYLEDON1; L1L, LEC1‐LIKE; NCED, 9‐CIS‐EPOXYCAROTENOID DIOXYGENASES; NLP8, NIN‐LIKE PROTEIN 8; PUB, plant U‐box; PYL, PYR1‐LIKE; PYR1, PYRABACTIN RESISTANCE1; RAV1, RELATED TO ABI3/VP1; RCAR, REGULATORY COMPONENTS OF ABA RECEPTORS; SFL, SEED DORMANCY FOUR‐LIKE; SnRK2, SNF1‐RELATED PROTEIN KINASES 2. Other abbreviations are in the legends to Figures 9 and 10
Paper: SCL15 Regulates the Release of Seed Dormancy in Arabidopsis thaliana by Integrating the Circadian Clock, Hormonal Signals and Cell Wall Remodelling. Ming‐Jun Gao, et al. Physiol Plant. 2025 Sep 08;177(5). PMC12415678, F8
Pathway figure: Changes in expression of ABA‐responsive genes in maturing Arabidopsis seeds after SCL15 mutation
